Relations between molecules in a Homo sapiens pathway from PANTHER (part 2 of 2).
The pairs below are inferred automatically from reactions and complexes. Any citations are for those, not for the pair itself.

- RASA4 changes the state of HRAS [PMID 11448776, 16431904, 16815298, 21460216]; MRAS, NRAS, PRKCA, PRKCB, PRKCD, PRKCE, PRKCG, PRKCH, PRKCI, PRKCQ, PRKCZ, PRKD1, PRKD2, PRKD3, RRAS, RRAS2.
- RRAS changes the state of ARAF, BRAF, RAC1, RAC2; RAF1 [PMID 7925272, 7997267, 9032297, 9148935, 9447970, 10327068 and 2 more].
- RRAS2 changes the state of ARAF, BRAF, RAC1, RAC2, RAF1.
- SHC1 changes the state of AKT1 [PMID 1374684, 1381348, 1652056, 2466336, 2833705, 7543144 and 184 more]; AKT2 [PMID 1374684, 1381348, 1652056, 2466336, 2833705, 7543144 and 149 more]; AKT3 [PMID 1374684, 1381348, 1652056, 2466336, 2833705, 7543144 and 144 more]; HRAS [PMID 1371879, 1377053, 1379346, 1460037, 1532814, 1549362 and 245 more]; MRAS, PRKCG, PRKCH, PRKCI, PRKD2, PRKD3, RRAS, RRAS2; NRAS [PMID 1371879, 1377053, 1460037, 1532814, 1569084, 1604323 and 131 more]; PRKCA, PRKCB [PMID 1334462, 2196173, 7612269, 8034732, 11048639, 11118617 and 3 more]; PRKCD [PMID 1334462, 2196173, 7499357, 7612269, 8034732, 8749392 and 14 more]; PRKCE [PMID 1334462, 2196173, 7612269, 8034732, 11048639, 11118617 and 4 more]; PRKCQ [PMID 1334462, 2196173, 7612269, 8034732, 11048639, 11118617 and 6 more]; PRKCZ [PMID 1334462, 2196173, 7612269, 7737351, 8034732, 9029085 and 8 more]; PRKD1 [PMID 11884618].
- Each of SHC2, SHC3 changes the state of HRAS, NRAS [PMID 1371879, 1377053, 1569084, 1721591, 1898771, 7637786 and 95 more]; MRAS, PRKCA, PRKCB, PRKCD, PRKCE, PRKCG, PRKCH, PRKCI, PRKCQ, PRKCZ, PRKD1, PRKD2, PRKD3, RRAS, RRAS2.
- SOS1 changes the state of AKT1 [PMID 1374684, 1381348, 1652056, 2466336, 2833705, 7543144 and 193 more]; AKT2 [PMID 1374684, 1381348, 1652056, 2466336, 2833705, 7543144 and 149 more]; AKT3 [PMID 1374684, 1381348, 1652056, 2466336, 2833705, 7543144 and 144 more]; HRAS [PMID 1371879, 1377053, 1379346, 1460037, 1532814, 1549362 and 261 more]; MRAS, PRKCI, PRKD2, PRKD3, RRAS2; NRAS [PMID 1371879, 1377053, 1460037, 1532814, 1569084, 1604323 and 150 more]; PRKCA [PMID 1374290, 1376928, 1599430, 1705565, 2011584, 2841328 and 19 more]; PRKCB [PMID 1374290, 1376928, 1599430, 1705565, 2011584, 2841328 and 16 more]; PRKCD [PMID 1374290, 1376928, 1599430, 1705565, 2011584, 2841328 and 22 more]; PRKCE [PMID 1374290, 1376928, 1599430, 1705565, 2011584, 2841328 and 12 more]; PRKCG [PMID 1374290, 1376928, 1599430, 1705565, 2011584, 2841328 and 6 more]; PRKCH [PMID 1374290, 1376928, 1599430, 1705565, 2011584, 2841328 and 5 more]; PRKCQ [PMID 1374290, 1376928, 1599430, 1705565, 2011584, 2841328 and 14 more]; PRKCZ [PMID 7612269, 7737351, 8034732, 9029085, 10082559, 10891480 and 5 more]; PRKD1 [PMID 11884618]; RRAS [PMID 7997267, 9032297, 9148935, 12890755].
- SOS2 changes the state of HRAS [PMID 7513258, 7629138, 7731718, 8387483, 8479541, 8490966 and 25 more]; MRAS, PRKCA, PRKCB, PRKCD, PRKCE, PRKCG, PRKCH, PRKCI, PRKCQ, PRKCZ, PRKD1, PRKD2, PRKD3, RRAS, RRAS2; NRAS [PMID 10446041, 11399424, 12461567, 15082862, 15110798, 15179030 and 10 more].
- TGFA changes the state of EGFR [PMID 1688559, 2022652, 2543678, 8845374, 14560030, 21266357 and 4 more]; ERBB2 [PMID 30137596]; ERBB3.
- YWHAB changes the state of ARAF, RAF1; BRAF [PMID 11278445, 15035987, 15630448, 16364920, 18974108, 19933846 and 12 more].
- YWHAZ changes the state of ARAF, BRAF; RAF1 [PMID 1990291, 8180183, 8332195, 8503013, 9665134, 11134016 and 3 more].
- ARAF controls phosphorylation of MAP2K1 [PMID 7731726, 8131746, 8621729, 10206983, 10341237, 11042690 and 109 more]; MAP2K2 [PMID 10341237, 11752597, 12461567, 15082862, 15220003, 15541651 and 4 more].
- Each of AREG, BTC, EGF, EREG, HBEGF, NRG1, NRG2, NRG3, TGFA controls phosphorylation of EGFR, ERBB2, ERBB3, ERBB4.
- BRAF controls phosphorylation of MAP2K1 [PMID 1330321, 7706312, 7731720, 7731726, 7760835, 7898932 and 151 more]; MAP2K2 [PMID 7706312, 7731720, 7760835, 7898932, 8223433, 8607979 and 93 more].
- Each of DAB2IP, ERBB2, ERBB4, GAB3, GRAP, NF1, PHLDB2, PIK3C2A, PIK3C2B, PIK3C3, PIK3CD, PIK3R5, PLCG1, PLCG2, RASA1, RASA2, RASA4, RASA4B, RASAL2, SHC2, SHC3, SOS2, STAT1, STAT2, STAT3, STAT4, STAT5A, STAT5B, STAT6 controls phosphorylation of AKT1, AKT2, AKT3.
- EGFR controls phosphorylation of AKT1, AKT2, AKT3 [PMID 15996891, 16303314].
- Each of ERBB3, SHC1 controls phosphorylation of AKT1 [PMID 8524413, 8617294, 8978681, 9065430, 9108028, 9109420 and 12 more]; AKT2, AKT3.
- GAB1 controls phosphorylation of AKT1 [PMID 9736715, 10574698, 10949937, 11313365, 12445202, 14551191 and 4 more]; AKT2, AKT3.
- Each of GAB2, SOS1 controls phosphorylation of AKT1 [PMID 8524413, 8617294, 8978681, 9065430, 9108028, 9109420 and 22 more]; AKT2, AKT3.
- MAP2K1 controls phosphorylation of MAPK1 [PMID 1330321, 1381507, 7559390, 7651428, 7898932, 7992057 and 938 more]; MAPK3 [PMID 1330321, 1381507, 1835084, 7535768, 7559390, 7651428 and 1060 more].
- MAP2K2 controls phosphorylation of MAPK1 [PMID 1330321, 1381507, 7559390, 7651428, 7898932, 7992057 and 110 more]; MAPK3 [PMID 1330321, 1381507, 1835084, 7535768, 7559390, 7651428 and 1059 more].
- MAP2K3 controls phosphorylation of MAPK11 [PMID 7535770, 7592586, 8622669, 8636072, 8798750, 9169478 and 28 more]; MAPK12 [PMID 9790884, 11238375, 11460167, 12217523, 12620219, 14665666 and 3 more]; MAPK13 [PMID 9790884, 10066767, 10201954, 11460167, 12217523, 12620219 and 23 more]; MAPK14 [PMID 7535770, 7592586, 7693711, 7839144, 7914033, 7997261 and 397 more].
- MAP2K4 controls phosphorylation of MAPK10 [PMID 8878481, 9162092, 9362518, 10318845, 10748139, 11062067 and 68 more]; MAPK8 [PMID 7600581, 7600582, 7652575, 7839144, 7992057, 8137421 and 301 more]; MAPK9 [PMID 7600581, 7600582, 7992057, 8878481, 9162092, 9305638 and 122 more].
- MAP2K6 controls phosphorylation of MAPK11 [PMID 7535770, 7592586, 7693711, 8622669, 8633070, 8636072 and 35 more]; MAPK12 [PMID 7693711, 8633070, 8663524, 9430721, 9790884, 10066767 and 39 more]; MAPK13 [PMID 7693711, 8633070, 8663524, 9430721, 10066767, 10201954 and 28 more]; MAPK14 [PMID 7535770, 7592586, 7693711, 7839144, 7914033, 7997261 and 403 more].
- MAP2K7 controls phosphorylation of MAPK10 [PMID 8878481, 9162092, 9362518, 10318845, 10748139, 11062067 and 53 more]; MAPK8 [PMID 7839144, 8137421, 8878481, 9162092, 9312068, 9362518 and 249 more]; MAPK9 [PMID 8878481, 9162092, 9362518, 10318845, 10748139, 11062067 and 94 more].
- MAP3K2 controls phosphorylation of MAP2K3, MAP2K6; MAP2K4, MAP2K7 [PMID 14734742].
- MAP3K3 controls phosphorylation of MAP2K3, MAP2K4, MAP2K6, MAP2K7.
- MAP3K4 controls phosphorylation of MAP2K3, MAP2K4, MAP2K7; MAP2K6 [PMID 8663074, 8974401, 9362518, 9564042, 9639556, 9774977 and 13 more].
- MAP3K5 controls phosphorylation of MAP2K3 [PMID 8533096, 8622669, 8663074, 8974401, 9003778, 9162092 and 38 more]; MAP2K4 [PMID 7855889, 7997270, 8974401, 9003778, 9162092, 10727406 and 21 more]; MAP2K6 [PMID 8533096, 8622669, 8663074, 8974401, 9362518, 9564042 and 41 more]; MAP2K7 [PMID 16200196, 16406523, 16537970].
- PIK3CA controls phosphorylation of AKT1 [PMID 8524413, 8617294, 8978681, 9065430, 9108028, 9109420 and 540 more]; AKT2, AKT3.
- PIK3CB controls phosphorylation of AKT1 [PMID 8524413, 8617294, 8978681, 9065430, 9108028, 9109420 and 14 more]; AKT2, AKT3.
- PIK3CG controls phosphorylation of AKT1 [PMID 11406619, 16260598]; AKT2, AKT3.
- PRKCA controls phosphorylation of PEBP1 [PMID 12551925, 14654844, 16916643, 17170028, 19096942, 20068231 and 12 more]; PEBP4.
- Each of PRKCB, PRKCG controls phosphorylation of PEBP1 [PMID 12551925]; PEBP4.
- PRKCD controls phosphorylation of PEBP1 [PMID 14654844, 16916643, 17170028, 19096942, 20068231, 20166139 and 11 more]; PEBP4.
- Each of PRKCE, PRKCH, PRKCI, PRKCQ, PRKD1, PRKD2, PRKD3 controls phosphorylation of PEBP1, PEBP4.
- PRKCZ controls phosphorylation of PEBP1 [PMID 10891480, 12551925]; PEBP4.
- Each of RAC1, RAC2 controls phosphorylation of MAP3K2, MAP3K3, MAP3K4, MAP3K5.
- RAF1 controls phosphorylation of MAP2K1 [PMID 1330321, 7706312, 7731720, 7731726, 7760835, 7898932 and 163 more]; MAP2K2 [PMID 7706312, 7731720, 7760835, 7898932, 8223433, 8607979 and 39 more].
- Found in complexes with one another: DAB2IP, EGFR, GAB1, GRAP, PIK3C2A, PLCG1, SHC1, SOS1, STAT1 [PMID 9489702, 10805725, 11114738, 11377828, 15696170, 16621671].
- Found in complexes with one another: ERBB2, GAB2, GRAP, NF1, PIK3C2B, PLCG2, SHC2, SOS2, STAT2 [PMID 10805725, 11377828, 16621671].
- Found in complexes with one another: ERBB3, GAB3, GRAP, PIK3C3, PLCG1, RASA1, SHC3, SOS1, STAT3 [PMID 11377828, 16621671].
- Found in complexes with one another: ERBB4, GRAP, PHLDB2, PIK3CA, PLCG1, RASA2, SHC1, SOS1, STAT4.
- Found in complexes with one another: EGFR, GAB1, GRAP, PIK3CB, PLCG1, RASA4, SHC1, SOS1, STAT5A [PMID 11114738, 15689573].
- Found in complexes with one another: EGFR, GAB1, GRAP, PIK3CD, PLCG1, RASA4B, SHC1, SOS1, STAT5B [PMID 11114738, 15689573].
- Found in complexes with one another: EGFR, GAB1, GRAP, PIK3CG, PLCG1, RASAL2, SHC1, SOS1, STAT6.
- Found in complexes with one another: DAB2IP, EGFR, GAB1, GRAP, PIK3R5, PLCG1, SHC1, SOS1, STAT1.
- Found in complexes with one another: ERBB2, GAB2, NF1, PIK3C2B, PLCG1, SHC2, SOS2, STAT2.
- Found in complexes with one another: DAB2IP, EGFR, GAB1, PIK3C2A, PLCG2, SHC1, SOS1, STAT1 [PMID 11114738].
- Found in complexes with one another: ERBB3, GAB3, PIK3C3, PLCG2, RASA1, SHC3, SOS2, STAT3 [PMID 11377828, 16621671].
- Found in complexes with one another: ERBB4, PHLDB2, PIK3CA, PLCG2, RASA2, SHC1, SOS2, STAT4 [PMID 11377828, 16621671].
- Found in complexes with one another: EGFR, GAB1, PIK3CB, PLCG2, RASA4, SHC2, SOS2, STAT5A.
- Found in complexes with one another: ERBB2, GAB1, PIK3CD, PLCG2, RASA4B, SHC2, SOS2, STAT5B.
- Found in complexes with one another: ERBB2, GAB2, PIK3CG, PLCG2, RASAL2, SHC2, SOS2, STAT6.
- Found in complexes with one another: DAB2IP, ERBB2, GAB2, PIK3R5, PLCG2, SHC2, SOS2, STAT1.
- Found in complexes with one another: ERBB2, GAB2, NF1, PIK3C2B, SHC2, SOS1, STAT2 [PMID 11377828, 16621671].
- Found in complexes with one another: ERBB2, GAB2, NF1, PIK3C2A, SHC2, SOS2, STAT1 [PMID 10805725].
- Found in complexes with one another: ERBB2, GAB2, NF1, PIK3C2B, SHC1, STAT2 [PMID 15156151].
- Found in complexes with one another: ERBB3, GAB3, PIK3C3, RASA1, SHC1, STAT3.
- Found in complexes with one another: ERBB3, GAB3, PIK3C3, RASA1, SHC2, STAT3.
- Found in complexes with one another: ERBB4, PHLDB2, PIK3CA, RASA2, SHC2, STAT4.
- Found in complexes with one another: DAB2IP, EGFR, GAB1, PIK3C2A, SHC3, STAT1 [PMID 15940252].
- Found in complexes with one another: ERBB2, GAB2, NF1, PIK3C2B, SHC3, STAT2.
- Found in complexes with one another: ERBB4, PHLDB2, PIK3CA, RASA2, SHC3, STAT4.
- Found in complexes with one another: ERBB2, GAB2, PIK3CB, RASA4, SHC3, STAT5A.
- Found in complexes with one another: ERBB3, GAB1, PIK3CD, RASA4B, SHC3, STAT5B.
- Found in complexes with one another: ERBB3, GAB2, PIK3CG, RASAL2, SHC3, STAT6.
- Found in complexes with one another: DAB2IP, ERBB3, GAB3, PIK3R5, SHC3, STAT1.
- Found in complexes with one another: EGFR, GAB2, NF1, PIK3C2B, STAT2 [PMID 10805725].
- Found in complexes with one another: EGFR, GAB3, PIK3C3, RASA1, STAT3.
- Found in complexes with one another: EGFR, PHLDB2, PIK3CA, RASA2, STAT4.
- Found in complexes with one another: ERBB2, GAB3, PIK3C3, RASA1, STAT3.
- Found in complexes with one another: ERBB2, PHLDB2, PIK3CA, RASA2, STAT4.
- Found in complexes with one another: ERBB3, NF1, PHLDB2, PIK3C2A, STAT2.
- Found in complexes with one another: ERBB3, GAB1, PIK3C2B, RASA2, STAT4.
- Found in complexes with one another: ERBB3, GAB1, PIK3CA, RASA4, STAT5A [PMID 11114738, 15689573].
- Found in complexes with one another: DAB2IP, ERBB3, GAB3, PIK3CB, STAT1.
- Found in complexes with one another: DAB2IP, ERBB4, GAB1, PIK3C2A, STAT1.
- Found in complexes with one another: ERBB4, GAB2, NF1, PIK3C2B, STAT2.
- Found in complexes with one another: ERBB4, GAB3, PIK3C3, RASA1, STAT3.
- Found in complexes with one another: ERBB4, GAB3, PIK3CB, RASA4, STAT5A.
- Found in complexes with one another: ERBB4, GAB2, PIK3CD, RASA4B, STAT5B.
- Found in complexes with one another: ERBB4, GAB3, PIK3CG, RASAL2, STAT6.
- Found in complexes with one another: DAB2IP, ERBB4, PHLDB2, PIK3R5, STAT1.
- Found in complexes with one another: GAB1, NF1, PIK3C3, STAT2.
- Found in complexes with one another: GAB1, PIK3C2A, RASA1, STAT3.
- Found in complexes with one another: GAB2, PIK3C3, RASA1, STAT3.
- Found in complexes with one another: GAB2, PIK3CA, RASA2, STAT4.
- Found in complexes with one another: GAB3, NF1, PIK3C2A, STAT2.
- Found in complexes with one another: GAB3, PIK3C2B, RASA2, STAT4.
- Found in complexes with one another: GAB3, PIK3CA, RASA4B, STAT5B.
- Found in complexes with one another: DAB2IP, GAB3, PIK3CD, STAT1.
- Found in complexes with one another: PHLDB2, PIK3C2B, RASA1, STAT3.
- Found in complexes with one another: PHLDB2, PIK3C3, RASA4, STAT5A.
- Found in complexes with one another: PHLDB2, PIK3CB, RASA4B, STAT5B.
- Found in complexes with one another: PHLDB2, PIK3CD, RASAL2, STAT6.
- Found in complexes with one another: DAB2IP, PHLDB2, PIK3CG, STAT1.
- Found in complexes with one another: DAB2IP, PIK3C2B, STAT2.
- Found in complexes with one another: DAB2IP, PIK3C3, STAT3.
- Found in complexes with one another: DAB2IP, PIK3CA, STAT4.
- Found in complexes with one another: DAB2IP, PIK3C2A, STAT5A.
- Found in complexes with one another: DAB2IP, PIK3C2A, STAT5B.
- Found in complexes with one another: DAB2IP, PIK3C2A, STAT6.
- Found in complexes with one another: NF1, PIK3CA, STAT3.
- Found in complexes with one another: NF1, PIK3CB, STAT4.
- Found in complexes with one another: NF1, PIK3CD, STAT5A.
- Found in complexes with one another: NF1, PIK3CG, STAT5B.
- Found in complexes with one another: NF1, PIK3R5, STAT6.
- Found in complexes with one another: PIK3CA, RASA1, STAT1.
- Found in complexes with one another: PIK3CB, RASA1, STAT2.
- Found in complexes with one another: PIK3CD, RASA1, STAT4.
- Found in complexes with one another: PIK3CG, RASA1, STAT5A.
- Found in complexes with one another: PIK3R5, RASA1, STAT5B.
- Found in complexes with one another: PIK3C2B, RASA1, STAT6.
- Found in complexes with one another: PIK3C2A, RASA2, STAT1.
- Found in complexes with one another: PIK3C3, RASA2, STAT2.
- Found in complexes with one another: PIK3CB, RASA2, STAT3.
- Found in complexes with one another: PIK3CD, RASA2, STAT5A.
- Found in complexes with one another: PIK3CG, RASA2, STAT5B.
- Found in complexes with one another: PIK3R5, RASA2, STAT6.
- Found in complexes with one another: PIK3C2A, RASA4, STAT1.
- Found in complexes with one another: PIK3C2B, RASA4, STAT2.
- Found in complexes with one another: PIK3CD, RASA4, STAT3.
- Found in complexes with one another: PIK3CG, RASA4, STAT4.
- Found in complexes with one another: PIK3R5, RASA4, STAT5B.
- Found in complexes with one another: PIK3C3, RASA4, STAT6.
- Found in complexes with one another: PIK3C2A, RASA4B, STAT1.
- Found in complexes with one another: PIK3C2B, RASA4B, STAT2.
- Found in complexes with one another: PIK3C3, RASA4B, STAT3.
- Found in complexes with one another: PIK3CG, RASA4B, STAT4.
- Found in complexes with one another: PIK3R5, RASA4B, STAT5A.
- Found in complexes with one another: PIK3CA, RASA4B, STAT6.
- Found in complexes with one another: PIK3C2A, RASAL2, STAT1.
- Found in complexes with one another: PIK3C2B, RASAL2, STAT2.
- Found in complexes with one another: PIK3C3, RASAL2, STAT3.
- Found in complexes with one another: PIK3CA, RASAL2, STAT4.
- Found in complexes with one another: PIK3CB, RASAL2, STAT5A.
- Found in complexes with one another: PIK3R5, RASAL2, STAT5B.
- Found in complexes with one another: PIK3C2B, STAT1.
- Found in complexes with one another: PIK3C3, STAT1.
- Found in complexes with one another: PIK3CA, STAT2.
- Found in complexes with one another: PIK3CD, STAT2.
- Found in complexes with one another: PIK3CG, STAT2.
- Found in complexes with one another: PIK3R5, STAT2.
- Found in complexes with one another: PIK3CG, STAT3.
- Found in complexes with one another: PIK3R5, STAT3.
- Found in complexes with one another: PIK3C2A, STAT4.
- Found in complexes with one another: PIK3C3, STAT4.
- Found in complexes with one another: PIK3R5, STAT4.
- Found in complexes with one another: PIK3C2B, STAT5A.
- Found in complexes with one another: PIK3C2B, STAT5B.
- Found in complexes with one another: PIK3C3, STAT5B.
- Found in complexes with one another: PIK3CB, STAT6.


Pathway: EGF receptor signaling pathway